Pathway: adenosylcobalamin biosynthesis
Organism: Vibrio campbellii (strain ATCC BAA-1116)

Class: Cofactor biosynthesis

Member: Cobyric acid synthase, gene cobQ (VIBHAR_05724), UniProt A7N8K5
  Function: Catalyzes amidations at positions B, D, E, and G on adenosylcobyrinic A,C-diamide. NH(2) groups are provided by glutamine, and one molecule of ATP is hydrogenolyzed for each amidation.
  Evidence for the pathway: by sequence model
